MNXR164803: reaction in the MetaNetX namespace

Reaction: a 3' phosphooligo-deoxyribonucleotide + H2O = a [DNA]-3'-hydroxyl + phosphate
Mass and charge balanced.
EC numbers: 3.1.3

The same reaction in each source database:
- MetaCyc RXN-20426: a [DNA]-nucleotide-3'-phosphate + H2O => a [DNA]-3'-hydroxyl + phosphate
